Organism: Mus musculus

Receptors in cell-cell communication lists:
- A0A0R4J0I9: listed by OmniPath ligrecextra

Ligand: Q8R3X6